sphingosine beta-galactosyltransferase
Rhea reaction RHEA:19485

Enzyme classification: EC 2.4.1.23, sphingosine beta-galactosyltransferase
Equation: sphing-4-enine + UDP-alpha-D-galactose = beta-D-galactosyl-(1<->1)-sphing-4-enine + UDP + H(+)
Left side:
- sphing-4-enine [sphingosine(1+)]: CHEBI:57756; formula C18H38NO2, charge 1; SMILES CCCCCCCCCCCCC/C=C/[C@@H](O)[C@@H]([NH3+])CO
- UDP-alpha-D-galactose [UDP-α-D-galactose(2−)]: CHEBI:66914; formula C15H22N2O17P2, charge -2; SMILES O=c1ccn([C@@H]2O[C@H](COP(=O)([O-])OP(=O)([O-])O[C@H]3O[C@H](CO)[C@H](O)[C@H](O)[C@H]3O)[C@@H](O)[C@H]2O)c(=O)[nH]1
Right side:
- beta-D-galactosyl-(1<->1)-sphing-4-enine [psychosine(1+)]: CHEBI:57934; formula C24H48NO7, charge 1; SMILES CCCCCCCCCCCCC/C=C/[C@@H](O)[C@@H]([NH3+])CO[C@@H]1O[C@H](CO)[C@H](O)[C@H](O)[C@H]1O
- UDP [UDP(3−)]: CHEBI:58223; formula C9H11N2O12P2, charge -3; SMILES O=c1ccn([C@@H]2O[C@H](COP(=O)([O-])OP(=O)([O-])[O-])[C@@H](O)[C@H]2O)c(=O)[nH]1
- H(+) [hydron]: CHEBI:15378; formula H, charge 1; SMILES [H+]
Reaction SMILES (left to right): CCCCCCCCCCCCC/C=C/[C@@H](O)[C@@H]([NH3+])CO.O=C1C=CN([C@@H]2O[C@H](COP(=O)([O-])OP(=O)([O-])O[C@H]3O[C@H](CO)[C@H](O)[C@H](O)[C@H]3O)[C@@H](O)[C@H]2O)C(=O)N1>>CCCCCCCCCCCCC/C=C/[C@@H](O)[C@@H]([NH3+])CO[C@@H]1O[C@H](CO)[C@H](O)[C@H](O)[C@H]1O.O=C1C=CN([C@@H]2O[C@H](COP(=O)([O-])OP(=O)([O-])[O-])[C@@H](O)[C@H]2O)C(=O)N1.[H+]
Status: approved, chemically balanced.
Gene Ontology function: GO:0047258 sphingosine beta-galactosyltransferase activity
Cross-references: MetaCyc 2.4.1.23-RXN; KEGG R01928

Literature: PMID:13810623
